cg0343 regulon
Corynebacterium glutamicum ATCC 13032, CoryneRegNet 7

Repressed targets (6):
- cg0340: experimental, PMID 26610800
- fadD1 (cg0341): experimental, PMID 26610800
Operon starting at cg0344
  - fabG1 (cg0344): experimental, PMID 26610800
  - cg0345: experimental, PMID 26610800
  - fadE (cg0346): experimental, PMID 26610800
  - cg0347: experimental, PMID 26610800
